Sirolimus
Mustelidae, Comparative Toxicogenomics Database, MeSH D020123

Sirolimus results in decreased phosphorylation of protein:
- RPS6KB1 (PMID 12417722)

Interactions in context:
- [TGFB1 protein co-treated with Sirolimus] results in decreased expression of E2F1 protein (PMID 12417722)
- [TGFB1 protein co-treated with Sirolimus] results in decreased expression of MYC protein (PMID 12417722)
- [TGFB1 protein co-treated with Sirolimus] results in decreased phosphorylation of RB1 protein (PMID 12417722)
